1-O-(1Z-alkenyl)-2-acyl-sn-glycero-3-phosphoethanolamine
========================================================

SwissLipids class SLM:000049366.
Abbreviation: PE(P-)
Synonyms: Phosphatidylethanolamine (P-)
Parent class: 1-O-(alk-1-enyl)-acyl-sn-glycero-3-phosphoethanolamine
Formula: C8H14NO7PR2
SMILES: [NH3+]CCOP([O-])(=O)OC[C@@H](CO\C=C/[*])OC([*])=O
ChEBI: CHEBI:77290
Lipid structures in the class: 1518